L-alanine degradation via transaminase pathway in Arabidopsis thaliana (Mouse-ear cress)

Class: Amino-acid degradation

Sub-pathway: pyruvate from L-alanine
Step 1 of 1: Alanine aminotransferase 1, mitochondrial, gene ALAAT1 (At1g17290), UniProt F4I7I0, EC 2.6.1.2, 2.6.1.-
  L-alanine + 2-oxoglutarate => pyruvate + L-glutamate [RHEA:19453] PMID:17319845
  Cofactors: pyridoxal 5'-phosphate
  Location: Mitochondrion
  Evidence for the pathway: curator inference
Step 1 of 1: Alanine aminotransferase 2, mitochondrial, gene ALAAT2 (At1g72330), UniProt Q9LDV4, EC 2.6.1.2, 2.6.1.-
  L-alanine + 2-oxoglutarate = pyruvate + L-glutamate [RHEA:19453]
  Cofactors: pyridoxal 5'-phosphate
  Location: Mitochondrion
Step 1 of 1: Glutamate--glyoxylate aminotransferase 1, gene GGAT1 (At1g23310), UniProt Q9LR30, EC 2.6.1.4, 2.6.1.2, 2.6.1.44, 2.6.1.-
  L-alanine + 2-oxoglutarate = pyruvate + L-glutamate [RHEA:19453] PMID:12529529
  glyoxylate + L-alanine = glycine + pyruvate [RHEA:24248] PMID:12529529
  glycine + 2-oxoglutarate = glyoxylate + L-glutamate [RHEA:14089] PMID:12529529
  Cofactors: pyridoxal 5'-phosphate
  Location: Peroxisome
  Function: Catalyzes the glutamate:glyoxylate (GGT or GGAT), alanine:glyoxylate (AGT), alanine:2-oxoglutarate (AKT) and glutamate:pyruvate (GPT) aminotransferase reactions in peroxisomes. Required for abscisic acid (ABA)- and stress-mediated responses in an H(2)O(2)-dependent manner. Functions as a photorespiratory aminotransferase that modulates amino acid content during photorespiration (GGAT activity); promotes serine, glycine and citrulline metabolism in response to light.
Step 1 of 1: Glutamate--glyoxylate aminotransferase 2, gene GGAT2 (At1g70580), UniProt Q9S7E9, EC 2.6.1.4, 2.6.1.2, 2.6.1.44, 2.6.1.-
  L-alanine + 2-oxoglutarate = pyruvate + L-glutamate [RHEA:19453] PMID:12529529
  glyoxylate + L-alanine = glycine + pyruvate [RHEA:24248] PMID:12529529
  glycine + 2-oxoglutarate = glyoxylate + L-glutamate [RHEA:14089] PMID:12529529
  Cofactors: pyridoxal 5'-phosphate
  Location: Peroxisome
  Function: Catalyzes the Glu:glyoxylate aminotransferase (GGT), Ala:glyoxylate aminotransferase (AGT), Ala:2-oxoglutarate aminotransferase (AKT) and Glu:pyruvate aminotransferase (GPT) reactions in peroxisomes.
